Relations of Homo sapiens LINC01948 in Comparative Toxicogenomics Database, through Pathway Commons

LINC01948 is affected by birabresib [PMID 35486664].